Data on one enzyme class from the literature (BRENDA)
Natural substrates and products in Brassica nigra: phosphoenolpyruvate + H2O; comment, then products: bypasses ADP-dependent pyruvate kinase reaction during extended periods of phosphate starvation pyruvate + phosphate [Duff 1991]; phosphoenolpyruvate + H2O -> pyruvate + phosphate (bypasses ADP-dependent pyruvate kinase reaction during extended periods of phosphate starvation) [Duff 1989]
Substrates and products in Brassica nigra: 2,3-diphosphoglycerate + H2O -> (not stated) [Duff 1991]; 3-phosphoglycerate + H2O -> glycerate + phosphate [Duff 1991, Duff 1989]; 4-nitrophenyl phosphate + H2O -> 4-nitrophenol + phosphate [Duff 1991, Duff 1989]; ADP + H2O -> (not stated) [Duff 1991]; ATP + H2O -> (not stated) [Duff 1991]; D-gluconate 6-phosphate + H2O -> D-gluconate + phosphate [Duff 1991, Duff 1989]; diphosphate + H2O -> 2 phosphate [Duff 1991]; O-phospho-L-tyrosine + H2O -> L-tyrosine + phosphate [Duff 1991, Duff 1989]; phosphoenolpyruvate + H2O -> pyruvate + phosphate [Duff 1991, Duff 1989]; phosphoenolpyruvate + H2O bypasses ADP-dependent pyruvate kinase reaction during extended periods of phosphate starvation; products: pyruvate + phosphate [Duff 1991]; 1-naphthyl-phosphate + H2O -> 1-naphthol + phosphate [Duff 1989]; 2,3-diphosphoglycerate + H2O -> ? [Duff 1989]; 2-phosphoglycerate + H2O -> glycerate + phosphate (poor substrate) [Duff 1989]; ADP + H2O -> ? [Duff 1989]; ADP-glucose + H2O -> ? (poor substrate) [Duff 1989]; ATP + H2O -> ? [Duff 1989]; D-fructose 2,6-diphosphate + H2O -> ? (poor substrate) [Duff 1989]; D-glucose 1-phosphate + H2O -> ? [Duff 1989]; D-glucose 6-phosphate + H2O -> D-glucose + phosphate (poor substrate) [Duff 1989]; D-ribose 5-phosphate + H2O -> D-ribose + phosphate (poor substrate) [Duff 1989]; O-phospho-L-threonine + H2O -> L-threonine + phosphate [Duff 1989]; phytic acid + H2O -> ? [Duff 1989]
Metals and ions in Brassica nigra: Ca2+ (1.4 fold activation at 4 mM) [Duff 1989]; Co2+ (1.4 fold activation at 4 mM) [Duff 1989]; Mg2+ (1.7 fold activation at 4 mM) [Duff 1989]; Mn2+ (1.4 fold activation at 4 mM) [Duff 1989]
Inhibitors (-) in Brassica nigra: 3-phosphoglycerate (competitive; complete inhibition at 5 mM) [Duff 1989]; aspartate (competitive) [Duff 1989]; CuSO4 (complete inhibition at 4 mM) [Duff 1989]; D-fructose 1,6-bisphosphate (complete inhibition at 5 mM, competitive) [Duff 1989]; FeCl3 (complete inhibition at 4 mM) [Duff 1989]; glutamate (competitive) [Duff 1989]; glyceraldhyde-3-phosphate (competitive) [Duff 1989]; Lead acetate (70% inhibition at 8 mM) [Duff 1989]; MgADP (41% inhibition at 0.5 mM, competitive) [Duff 1989]; molybdate (complete inhibition at 0.1 mM, competitive) [Duff 1989]; several more substances found to be inhibitory, no inhibition with N-ethylmaleimide [Duff 1989]; NaF (uncompetitive) [Duff 1989]; phosphate (complete inhibition at 0.5 mM, competitive) [Duff 1989]; ZnCl2 (complete inhibition at 4 mM) [Duff 1989]
Ki in Brassica nigra: 0.003 mM for molybdate (25°C, pH 5.6) [Duff 1989]; 0.05 mM for 3-phosphoglycerate (25°C, pH 5.6) [Duff 1989]; 0.06 mM for D-fructose 1,6-bisphosphate (25°C, pH 5.6) [Duff 1989]; 0.085 mM for phosphate (25°C, pH 5.6) [Duff 1989]
KM in Brassica nigra: 0.05 mM for phosphoenolpyruvate (25°C, pH 5.6) [Duff 1989]; 0.24 mM for D-glucose 1-phosphate (25°C, pH 5.6) [Duff 1989]; 0.5 mM for ATP (25°C, pH 5.6) [Duff 1989]; 0.5 mM for 2,3 diphosphoglycerate (25°C, pH 5.6) [Duff 1989]; 0.57 mM for 4-nitrophenyl phosphate (25°C, pH 5.6) [Duff 1989]; 0.59 mM for D-gluconate 6-phosphate (25°C, pH 5.6) [Duff 1989]; 0.74 mM for ADP (25°C, pH 5.6) [Duff 1989]; 0.82 mM for phytic acid (25°C, pH 5.6) [Duff 1989]; 1.21 mM for 3-phosphoglycerate (25°C, pH 5.6) [Duff 1989]; 2.01 mM for D-glucose 6-phosphate (25°C, pH 5.6) [Duff 1989]
Specific activity in Brassica nigra: specific activity determined for all substrates [Duff 1989]; 380 µmol/min/mg (purified enzyme, 25°C, pH 5.6) [Duff 1989]
Localisation in Brassica nigra: cell surface [Duff 1991]
Source tissue in Brassica nigra: leaf petiole suspension cells [Duff 1991]; leaf (petiole suspension cells) [Duff 1989]
Post-translational modification in Brassica nigra: glycoprotein [Duff 1991]
Subunits in Brassica nigra: monomer 1 * 60000, gel filtration, SDS-PAGE [Duff 1991]; monomer (1 * 56000, gel filtration, SDS-PAGE) [Duff 1989]
Molecular weight in Brassica nigra: 60000 SDS-PAGE [Duff 1991]; 55000 Da (SDS-PAGE) [Duff 1989]; 56000 Da (gel filtration) [Duff 1989]
pH optimum in Brassica nigra: 5.6 [Duff 1989]
pH range in Brassica nigra: 3-7.5 [Duff 1989]
Thermal stability in Brassica nigra: 50 °C (4 min, stable) [Duff 1989]; 55 °C (4 min, 20% loss of activity) [Duff 1989]; 60 °C (4 min, 30% loss of activity) [Duff 1989]
Storage in Brassica nigra: -80°C, purified enzyme, 6 months, stable [Duff 1989]
Organism in Brassica nigra: black mustard [Duff 1991]
Specific activity (µmol/min/mg) in Brassica nigra: 1225 purified enzyme, 25°C, pH 5.6 [Duff 1991]
pH Optimum in Brassica nigra: 5.6 [Duff 1991]
Natural substrates and products in Vigna radiata: phosphoenolpyruvate + H2O -> pyruvate + phosphate [Malhotra 1989, Malhotra 1990, Podesta 1991]
Substrates and products in Vigna radiata: ADP + H2O -> ? (poor substrate) [Malhotra 1990]; ATP + H2O -> ? (poor substrate) [Malhotra 1990]; diphosphate + H2O -> 2 phosphate (poor substrate) [Malhotra 1990]; GDP + H2O -> ? (poor substrate) [Malhotra 1990]; IDP + H2O -> ? (poor substrate) [Malhotra 1990]; phosphoenolpyruvate + H2O -> pyruvate + phosphate (highly specific) [Malhotra 1990]; UDP + H2O -> ? (poor substrate) [Malhotra 1990]
Metals and ions in Vigna radiata: Mg2+ (required) [Malhotra 1990]
Inhibitors (-) in Vigna radiata: iodoacetate [Malhotra 1989]; methylene blue (after irradiation) [Malhotra 1989]; N-ethylmaleimide [Malhotra 1989]; p-chloromercuribenzoate (reversible with excess of cysteine) [Malhotra 1989]; Rose bengal (after irradiation) [Malhotra 1989]; 3-phosphoglycerate (competitive) [Malhotra 1990]; ATP (competitive) [Malhotra 1990]; citrate (competitive) [Malhotra 1990]; Cu2+ (competitive towards Mg2+) [Malhotra 1990]; Hg2+ (competitive towards Mg2+) [Malhotra 1990]; Ni2+ (competitive towards Mg2+) [Malhotra 1990]; oxalate (competitive) [Malhotra 1990]; succinate (competitive) [Malhotra 1990]; Zn2+ (competitive towards Mg2+) [Malhotra 1990]
Ki in Vigna radiata: 0.023 mM for Zn2+ (competitive towards Mg2+, 30°C, pH 8.5) [Malhotra 1990]; 0.22 mM for Cu2+ (competitive towards Mg2+, 30°C, pH 8.5) [Malhotra 1990]; 3 mM for oxalate (competitive, 30°C, pH 8.5) [Malhotra 1990]; 3.3 mM for 3-phosphoglycerate (competitive, 30°C, pH 8.5) [Malhotra 1990]; 4.5 mM for citrate (competitive, 30°C, pH 8.5) [Malhotra 1990]; 5 mM for ATP (competitive, 30°C, pH 8.5) [Malhotra 1990]; 6.3 mM for succinate (competitive, 30°C, pH 8.5) [Malhotra 1990]
KM in Vigna radiata: 0.14 mM for phosphoenolpyruvate (30°C, pH 8.5) [Malhotra 1990]
Specific activity in Vigna radiata: 1.05 µmol/min/mg (Vmax, purified enzyme, 30°C, pH 8.5) [Malhotra 1990]; 1.4 µmol/min/mg (purified enzyme, 30°C, pH 8.5) [Podesta 1991]
Source tissue in Vigna radiata: seed (geminating bean) [Malhotra 1989, Malhotra 1990, Podesta 1991]; seed (highest activity at 36 h of germination) [Malhotra 1990]
Subunits in Vigna radiata: tetramer [Malhotra 1989]; tetramer (4 * 60000, gel filtration, SDS-PAGE) [Malhotra 1990]
Molecular weight in Vigna radiata: 240000 Da [Malhotra 1989]; 60000 Da (SDS-PAGE) [Malhotra 1990]; 240000 Da (gel filtration) [Malhotra 1990]; 57000 Da (SDS-PAGE) [Podesta 1991]
pH optimum in Vigna radiata: 8.5 [Malhotra 1989, Malhotra 1990]
pH range in Vigna radiata: 7.2-9.8 (half maximum activity) [Malhotra 1989]; 6.5-10 [Malhotra 1990]
Temperature range in Vigna radiata: 20-50 °C [Malhotra 1990]
Thermal stability in Vigna radiata: 50 °C (half-life: 6.8 min, pH 6.5, 2.4 min, pH 7.5, 1.8 min, pH 8.6) [Malhotra 1990]
Storage in Vigna radiata: -10°C, purified enzyme, 50 days, 50% loss of activity [Malhotra 1990]
Purification in Vigna radiata: copurifies with pyruvate kinase activity [Podesta 1991]
Natural substrates and products in Allium cepa: phosphoenolpyruvate + H2O -> pyruvate + phosphate [Shinano 2001]
Substrates and products in Allium cepa: 4-nitrophenyl phosphate + H2O -> 4-nitrophenol + phosphate [Shinano 2001]; ADP + H2O -> ? [Shinano 2001]; ATP + H2O -> ? [Shinano 2001]; D-glucose 6-phosphate + H2O -> D-glucose + phosphate [Shinano 2001]; phytic acid + H2O -> ? [Shinano 2001]
Metals and ions in Allium cepa: Mg2+ (1.7 fold activation at 5 mM) [Shinano 2001]
Inhibitors (-) in Allium cepa: F- [Shinano 2001]; phosphate [Shinano 2001]
KM in Allium cepa: 0.44 mM for phosphoenolpyruvate (25°C, pH 6.6) [Shinano 2001]; 1.36 mM for phytic acid (25°C, pH 6.6) [Shinano 2001]; 1.47 mM for D-glucose 6-phosphate (25°C, pH 6.6) [Shinano 2001]; 1.51 mM for ATP (25°C, pH 6.6) [Shinano 2001]; 1.6 mM for 4-nitrophenyl phosphate (25°C, pH 6.6) [Shinano 2001]; 2.69 mM for ADP (25°C, pH 6.6) [Shinano 2001]
Specific activity in Allium cepa: 53 µmol/min/mg (purified enzyme, 25°C, pH 6.6) [Shinano 2001]
Subunits in Allium cepa: tetramer (4 * 52000, gel filtration, SDS-PAGE) [Shinano 2001]
Molecular weight in Allium cepa: 52000 Da (SDS-PAGE, degradation product with 42000 Da) [Shinano 2001]; 240000 Da (gel filtration) [Shinano 2001]
pH optimum in Allium cepa: 7 [Shinano 2001]
pH stability in Allium cepa: 5.7-7.8 (stable) [Shinano 2001]
Thermal stability in Allium cepa: 50 °C (stable up to 50°C) [Shinano 2001]
Natural substrates and products in Brassica rapa subsp. oleifera: phosphoenolpyruvate + H2O -> pyruvate + phosphate [Singh 1996]
Substrates and products in Brassica rapa subsp. oleifera: phosphoenolpyruvate + H2O -> pyruvate + phosphate (relatively unspecific) [Singh 1996]
Metals and ions in Brassica rapa subsp. oleifera: Ca2+ [Singh 1996]; Co2+ [Singh 1996]; Mg2+ [Singh 1996]; Mn2+ [Singh 1996]
Inhibitors (-) in Brassica rapa subsp. oleifera: 3-phosphoglycerate [Singh 1996]; Cu2+ [Singh 1996]; Fe2+ [Singh 1996]; molybdate [Singh 1996]; NaF [Singh 1996]; Zn2+ [Singh 1996]
KM in Brassica rapa subsp. oleifera: 0.08 mM for phosphoenolpyruvate [Singh 1996]
Molecular weight in Brassica rapa subsp. oleifera: 62000 Da (gel filtration) [Singh 1996]
Storage in Brassica rapa subsp. oleifera: -15-4°C, 50 days, no loss of activity [Singh 1996]
Purification in Brassica rapa subsp. oleifera: partial [Singh 1996]
Natural substrates and products in Bruguiera sexangula: phosphoenolpyruvate + H2O -> pyruvate + phosphate (the enzyme is a bypass enzyme of glycolysis, pathway overview) [Suzuki 2005]
Substrates and products in Bruguiera sexangula: phosphoenolpyruvate + H2O -> pyruvate + phosphate [Suzuki 2005]
Metals and ions in Bruguiera sexangula: Mg2+ [Suzuki 2005]
Activators (+) in Bruguiera sexangula: the enzyme is tolerant to long-term high NaCl salt stress, no effect by 150 mM NaCl over 10 days on cell suspension culture [Suzuki 2005]
Inhibitors (-) in Bruguiera sexangula: the enzyme is tolerant to long-term high NaCl salt stress, no effect by 150 mM NaCl over 10 days on cell suspension culture [Suzuki 2005]
Localisation in Bruguiera sexangula: vacuole [Suzuki 2005]
Source tissue in Bruguiera sexangula: cell suspension culture (from seedlings) [Suzuki 2005]
pH optimum in Bruguiera sexangula: 5.6 (assay at pH 7.5 in Tris-HCl, or at pH 5.6 in sodium acetate) [Suzuki 2005]; 7.5 (assay at pH 7.5 in Tris-HCl, or at pH 5.6 in sodium acetate) [Suzuki 2005]
Temperature optimum in Bruguiera sexangula: 30 °C (assay at) [Suzuki 2005]
Specific activity in Citrus sinensis: seedlings of Citrus sinensis (L.) Osbeck cv. Xuegan are irrigated with Mg-deficient or Mg-sufficient nutrient solution every other day for 12 weeks. (PEPP) activity slightly increased in roots. In contrast, Mg-deficient leaves show decreased PEPP activity [Yang 2013]
Function in Citrus sinensis: malfunction (seedlings of Citrus sinensis (L.) Osbeck cv. Xuegan are irrigated with Mg-deficient or Mg-sufficient nutrient solution every other day for 12 weeks. (PEPP) activity slightly increased in roots. In contrast, Mg-deficient leaves show decreased PEPP activity) [Yang 2013]
Source tissue in Citrus sinensis: leaf [Yang 2013]; root [Yang 2013]; seedling [Yang 2013]
Substrates and products in Vitis labrusca x Vitis vinifera: phosphoenolpyruvate + H2O -> pyruvate + phosphate [Smith 2007]
Source tissue in Vitis labrusca x Vitis vinifera: leaf [Smith 2007]; root [Smith 2007]; xylem [Smith 2007]
Activators (+) in Glycine max: the enzyme activity in roots is not correlated with oxalic acid exudation due to induction by aluminium toxicity or phosphorus deficiency [Dong 2004]
Inhibitors (-) in Glycine max: the enzyme activity in roots is not correlated with oxalic acid exudation due to induction by aluminium toxicity or phosphorus deficiency [Dong 2004]
Source tissue in Glycine max: root tip [Dong 2004]
Natural substrates and products in Solanum lycopersicum: the enzyme seems to be required for fruit development [Obiadalla-Ali 2004]
Source tissue in Solanum lycopersicum: flower (the enzyme shows highly increased activity about 35 days after flowering) [Obiadalla-Ali 2004]; fruit [Obiadalla-Ali 2004]

Enzyme: EC 3.1.3.60: phosphoenolpyruvate phosphatase.
BRENDA pathways: serine metabolism
KEGG pathways: Glycine, serine and threonine metabolism
MetaCyc pathways: L-serine biosynthesis II
Protein in Brassica nigra: studied in [Duff 1991, Duff 1989]
Names used in Brassica nigra: acid phosphatase distinct from PEP phosphatase, high activity towards phosphoenolpyruvate, in contrast to PEP phosphatase able to hydrolyze diphosphate [Duff 1991]
Protein in Vigna radiata: mung bean [Malhotra 1989, Malhotra 1990, Podesta 1991]
Names used in Vigna radiata: phosphoenolpyruvate-specific alkaline phosphatase activity is due to cytosolic pyruvate kinase [Podesta 1991]
Protein in Allium cepa: studied in [Shinano 2001]
Protein in Brassica rapa subsp. oleifera: studied in [Singh 1996]
Protein in Bruguiera sexangula: studied in [Suzuki 2005]
Names used in Bruguiera sexangula: PEPase [Suzuki 2005]
Protein in Citrus sinensis: studied in [Yang 2013]
Names used in Citrus sinensis: PEPP [Yang 2013]; phosphoenolpyruvate phosphatase [Yang 2013]
Protein in Vitis labrusca x Vitis vinifera: grapevine [Smith 2007]
Names used in Vitis labrusca x Vitis vinifera: phosphoenolpyruvate phosphatase [Smith 2007]
Protein in Glycine max: two genotypes [Dong 2004]
Names used in Glycine max: PEPP [Dong 2004]
Protein in Solanum lycopersicum: cv. Micro-Tom [Obiadalla-Ali 2004]

References:
[Duff 1991] Duff, S.M.G.; Lefebvre, D.D.; Plaxton, W.C. Purification, characterization, and subcellular localization of an acid phosphatase from black mustard cell-suspension cultures: comparison with phosphoenolpyruvate phosphatase (1991), Arch. Biochem. Biophys., 286, 226-232.
[Duff 1989] Duff, S.M.G.; Lefebvre, D.D.; Plaxton, W.C. Purification and characterization of a phosphoenolpyruvate phosphatase from Brassica nigra suspension cells (1989), Plant Physiol., 90, 734-741.
[Malhotra 1989] Malhotra, O.P.; Kayastha, A.M. Chemical inactivation and active site groups of phosphoenolpyruvate-phosphatase from germinating mung beans (Vigna radiata) (1989), Plant Sci., 65, 161-170.
[Malhotra 1990] Malhotra, O.P.; Kayastha, A.M. Isolation and characterization of phosphoenolpyruvate phosphatase from germinating mung beans (Vigna radiata) (1990), Plant Physiol., 93, 194-200.
[Podesta 1991] Podesta, F.E.; Plaxton, W.C. Association of phosphoenolpyruvate phosphatase activity with the cytosolic pyruvate kinase of germinating mung beans (1991), Plant Physiol., 97, 1329-1333.
[Shinano 2001] Shinano, T.; Yonetani, R.; Ushihara, N.; Adachi, H.; Wasaki, J.; Matsui, H.; Osaki, M. Characteristics of phosphoenolpyruvate phosphatase purified from Allium cepa (2001), Plant Sci., 161, 861-869.
[Singh 1996] Singh, D.K.; Singh, R. Partial purification and characterization of phosphoenolpyruvate phosphatase from developing seeds of Brassica campestris (1996), Proc. Indian Acad. Sci. Sect. B, 66, 53-63.
[Suzuki 2005] Suzuki, M.; Hashioka, A.; Mimura, T.; Ashihara, H. Salt stress and glycolytic regulation in suspension-cultured cells of the mangrove tree, Bruguiera sexangula (2005), Physiol. Plant., 123, 246-253.
[Obiadalla-Ali 2004] Obiadalla-Ali, H.; Fernie, A.R.; Kossmann, J.; Lloyd, J.R. Developmental analysis of carbohydrate metabolism in tomato (Lycopersicon esculentum cv. Micro-Tom) fruits (2004), Physiol. Plant., 120, 196-204.
[Dong 2004] Dong, D.; Peng, X.; Yan, X. Organic acid exudation induced by phosphorus deficiency and/or aluminum toxicity in two contrasting soybean genotypes (2004), Physiol. Plant., 122, 190-199.
[Smith 2007] Smith, B.R.; Cheng, L. Iron assimilation and carbon metabolism in Concord grapevines grown at different pHs (2007), J. Am. Soc. Hort. Sci., 132, 473-483.
[Yang 2013] Yang, L.; Yang, G.; You, X.; Zhou, C.; Lu, Y.; Chen, L. Magnesium deficiency-induced changes in organic acid metabolism of Citrus sinensis roots and leaves (2013), Biol. Plant., 57, 481-486.